Organism: Homo sapiens

Regulation collected from pathway and interaction resources:
1. Binding partners, no direction known: CUL3 [HINT, Lit-BM-17; PMID 28060381, 30190310, 21145461]

Intercellular roles and location: intracellular

Target: KCTD2
Identifier: Q14681
Protein name: BTB/POZ domain-containing protein KCTD2